Peptidase T (gene PEPT, UniProt Q4L4G8, HMDBP14586); also called Aminotripeptidase, Tripeptide aminopeptidase, Tripeptidase

Organism: Staphylococcus haemolyticus JCSC1435
EC: 3.4.11.4
Specific function: Cleaves the N-terminal amino acid of tripeptides.
Domains: Peptidase_M20 (PF01546), M20_dimer (PF07687)

Associated metabolites:
Tripeptide

Gene Ontology:
Biological process: peptide catabolic process
Cellular component: cytoplasm
Molecular function: metallopeptidase activity; tripeptide aminopeptidase activity; zinc ion binding

References:
PMID 16237012